Organism: Homo sapiens
Source: CollecTRI2
Regulator class: other regulator or complex
Content: signed links from curated resources and from text mining of abstracts (ExTRI2); counts in brackets are statements of an increase or a decrease

Activated targets (1):
- MET (MET proto-oncogene, receptor tyrosine kinase): GOA, SIGNOR (3 up, 0 down); PMID 19098908

Regulator: MACC1 (MET transcriptional regulator MACC1)
